Epha4 (MGI:MGI:98277)
GO-CAM causal activity model. Organism: Mus musculus.

Annotated activities:
- Epha4 acts causally upstream of or within axon guidance [PMID 12649481]
- Epha4 acts causally upstream of or within nephric duct morphogenesis (results in morphogenesis of nephric duct) [PMID 25139858]
- Epha4 acts causally upstream of or within adult walking behavior [PMID 12649481]
- Epha4 acts causally upstream of or within axon guidance (occurs in cerebral cortex neuron) [PMID 23144223]